Lipoprotein biosynthesis (diacylglyceryl transfer) in Campylobacter hominis (strain ATCC BAA-381 / DSM 21671 / CCUG 45161 / LMG 19568 / NCTC 13146 / CH001A)

Class: Protein modification

Member: Phosphatidylglycerol--prolipoprotein diacylglyceryl transferase, gene lgt (CHAB381_0855), UniProt A7I1M8, EC 2.5.1.145
  L-cysteinyl-[prolipoprotein] + a 1,2-diacyl-sn-glycero-3-phospho-(1'-sn-glycerol) = an S-1,2-diacyl-sn-glyceryl-L-cysteinyl-[prolipoprotein] + sn-glycerol 1-phosphate + H(+) [RHEA:56712]
  Location: Cell inner membrane; Multi-pass membrane protein
  Evidence for the pathway: by sequence model
